Pathway: L-methionine biosynthesis via salvage pathway
Organism: Ostreococcus lucimarinus (strain CCE9901)

Class: Amino-acid biosynthesis

Sub-pathway: L-methionine from S-methyl-5-thio-alpha-D-ribose 1-phosphate
Step 1 of 6: Methylthioribose-1-phosphate isomerase, gene OSTLU_35743, UniProt A4S068, EC 5.3.1.23
  5-(methylsulfanyl)-alpha-D-ribose 1-phosphate = 5-(methylsulfanyl)-D-ribulose 1-phosphate [RHEA:19989]
  Location: Cytoplasm. Nucleus
  Function: Catalyzes the interconversion of methylthioribose-1-phosphate (MTR-1-P) into methylthioribulose-1-phosphate (MTRu-1-P).
  Evidence for the pathway: by sequence model
